Type: chemical
Organism: Homo sapiens

Targets:
1. [this chemical] down-regulates the activity of BRD4 by chemical inhibition. PMID 26815195

Regulator: CPI-0610 carboxylic acid
Identifier: CID:67815062